Ageladine A
Homo sapiens, Comparative Toxicogenomics Database, MeSH C482289

Ageladine A results in decreased activity of protein:
- MMP14, MMP2, PIM1 (PMID 21413800)

Effects on cell and tissue processes:
- Ageladine A analog results in decreased cell population proliferation, in Kidney, Cell Line, Tumor (PMID 21413800)
- Ageladine A analog results in increased cell population proliferation, in Skin, Cell Line, Tumor (PMID 21413800)
